Pcdhb15
Organism: Mus musculus

Receptors in cell-cell communication lists:
1. Pcdhb15: listed by CellChatDB v2, ConnectomeDB2025; PCDH signalling; cell-cell contact; PMID 35253643, 32694982, 25171406